EC 3.2.1.8: endo-1,4-beta-xylanase (BRENDA) (part 21 of 24)
Reaction: (Xylbeta(1-4))n + H2O = (Xylbeta(1-4))n-m + (Xylbeta(1-4))m

Sanjivkumar, M.; Silambarasan, T.; Palavesam, A.; Immanuel, G. Biosynthesis, purification and characterization of ?-1,4-xylanase from a novel mangrove associated actinobacterium Streptomyces olivaceus (MSU3) and its applications (2017), Protein Expr. Purif., 130, 1-12 .
Organisms: Streptomyces olivaceus, Streptomyces olivaceus MSU3
Substrates and products: birchwood xylan + H2O -> ? [Streptomyces olivaceus, Streptomyces olivaceus MSU3]
Specific activity: 153 µmol/min/mg (pH 7.0, 50°C) [Streptomyces olivaceus]
Expression: maximum xylanase production at optimized culture conditions of pH 7, 30°C with 2.5% of inoculum size at 72 h of incubation, 2% sucrose and 3% yeast extract [Streptomyces olivaceus]
Localisation: extracellular [Streptomyces olivaceus]
Subunits: x * 42000, SDS-PAGE [Streptomyces olivaceus]
pH optimum: 8 [Streptomyces olivaceus]
Temperature optimum: 40 °C [Streptomyces olivaceus]
Application: degradation (enzyme can be used for hydrolysis of pretreated agro-wastes. Sugarcane juice substituted medium yields maximum (52.19%) reducing sugar, followed by bioethanol production (4.19 g/l) at 72 h of incubation) [Streptomyces olivaceus]

Santos, C.; Meza, A.; Hoffmam, Z.; Silva, J.; Alvarez, T.; Ruller, R.; Giesel, G.; Verli, H.; Squina, F.; Prade, R.; Murakami, M. Thermal-induced conformational changes in the product release area drive the enzymatic activity of xylanases 10B Crystal structure, conformational stability and functional characterization of the xylanase 10B from Thermotoga petrophila RKU-1 (2010), Biochem. Biophys. Res. Commun., 403, 214-219 .
Organisms: Thermotoga petrophila, Thermotoga petrophila DSM 13995
Protein: Tpet_0854 (A5IL00) [Thermotoga petrophila, Thermotoga petrophila DSM 13995]
Substrates and products: birchwood xylan + H2O -> xylobiose + xylotriose + ? (temperature-dependent action mode producing xylobiose and xylotriose at 20°C, and exclusively xylobiose at 90°C) [Thermotoga petrophila, Thermotoga petrophila DSM 13995]
Temperature optimum: 90 °C [Thermotoga petrophila]
Crystal structure: crystal structure of xylanase 10B in the native state and in complex with xylobiose [Thermotoga petrophila]
Cloning: expression in Escherichia coli BL21(DE3)SlyD [Thermotoga petrophila]
Application: biofuel production (potential applications on biofuels and paper industries) [Thermotoga petrophila]; paper production (potential applications on biofuels and paper industries) [Thermotoga petrophila]
Names used: xylanase 10B [Thermotoga petrophila]

Ul Haq, I.; Hussain, Z.; Khan, M.; Muneer, B.; Afzal, S.; Majeed, S.; Akram, F. Kinetic and thermodynamic study of cloned thermostable endo-1,4-beta-xylanase from Thermotoga petrophila in mesophilic host (2012), Mol. Biol. Rep., 39, 7251-7261 .
Organisms: Thermotoga petrophila, Thermotoga petrophila DSM 13995
Protein: Tpet_0854 (A5IL00) [Thermotoga petrophila, Thermotoga petrophila DSM 13995]
Substrates and products: barley beta-glucan + H2O -> ? (minor activity) [Thermotoga petrophila, Thermotoga petrophila DSM 13995]; beechwood xylan + H2O -> ? [Thermotoga petrophila, Thermotoga petrophila DSM 13995]; birchwood xylan + H2O -> ? [Thermotoga petrophila, Thermotoga petrophila DSM 13995]; carboxylmethyl cellulose + H2O -> ? (minor activity) [Thermotoga petrophila, Thermotoga petrophila DSM 13995]; no activity against Avicel, starch, laminarin and Whatman filter paper 42 is observed [Thermotoga petrophila, Thermotoga petrophila DSM 13995]
Metals and ions: Mn2+ (1 mM, substrate: birchwood xylan) [Thermotoga petrophila]
Inhibitors (-): Co2+ (1 mM, 11% inhibition) [Thermotoga petrophila]; Cu2+ (1 mM, 20% inhibition) [Thermotoga petrophila]; Hg2+ (1 mM, 50% inhibition) [Thermotoga petrophila]; Mn2+ (1 mM, 71% inhibition) [Thermotoga petrophila]; the enzyme shows maximum activity even in the presence of di/trivalent metal cations Ca2+, Cd2+, Pb2+, Mg2+, Ni2+ and Fe3+ [Thermotoga petrophila]; Zn2+ (1 mM, 21% inhibition) [Thermotoga petrophila]
KM: for birchwood xylan (pH 6.0, 95°C, Km-value: 3.5 mg/ml) [Thermotoga petrophila]
Specific activity: 2600 µmol/min/mg (pH 6.0, 95°C, substrate, birchwood xylan) [Thermotoga petrophila]
Molecular weight: 40000 Da (SDS-PAGE) [Thermotoga petrophila]
pH optimum: 6 (at 70°C) [Thermotoga petrophila]
pH range: 3-11 (pH 3.0: about 35% of maximal activity, pH 11.0: about 40% of maximal activity) [Thermotoga petrophila]
Temperature optimum: 95 °C [Thermotoga petrophila]
Temperature range: 70-100 °C (70°C: about 40% of maximal activity, 100°C: about 70% of maximal activity) [Thermotoga petrophila]
pH stability: 3 (reduction to about 20% residual enzymatic activity) [Thermotoga petrophila]; 4-7 (the enzyme retains residual enzymatic activity of greater than 50% at pH 4.0-7.0) [Thermotoga petrophila]; 6 (stable at pH 6.0 (citrate phosphate buffer)) [Thermotoga petrophila]; 10 (reduction to about 20% residual enzymatic activity) [Thermotoga petrophila]; 11 (reduction to about 20% residual enzymatic activity) [Thermotoga petrophila]
Thermal stability: 80 °C (8 h, enzyme remains stable) [Thermotoga petrophila]; 96 °C (half-life: 54.5 min) [Thermotoga petrophila]
Cloning: expressed in Escherichia coli strain BL21 Codon plus [Thermotoga petrophila]
Names used: Tpet_0854 [Thermotoga petrophila]

Fowler, C.A.; Hemsworth, G.R.; Cuskin, F.; Hart, S.; Turkenburg, J.; Gilbert, H.J.; Walton, P.H.; Davies, G.J. Structure and function of a glycoside hydrolase family 8 endoxylanase from Teredinibacter turnerae (2018), Acta Crystallogr. Sect. D, 74, 946-955 .
Organisms: Teredinibacter turnerae, Teredinibacter turnerae ATCC 39867, Teredinibacter turnerae T7901
Protein: TERTU_4506 (C5BJ89) [Teredinibacter turnerae, Teredinibacter turnerae ATCC 39867, Teredinibacter turnerae T7901]
Natural substrates and products: marine beta-1,3-beta-1,4-xylan + H2O -> ? [Teredinibacter turnerae]; enzyme TtGH8 is effective at the degradation of xylan-based substrates, notably beta-1,4-xylan and mixed-linkage (beta-1,3/beta-1,4) marine xylan [Teredinibacter turnerae, Teredinibacter turnerae ATCC 39867, Teredinibacter turnerae T7901]
Substrates and products: arabinoxylan + H2O -> ? [Teredinibacter turnerae, Teredinibacter turnerae ATCC 39867, Teredinibacter turnerae T7901]; beta-1,4-xylan + H2O -> ? [Teredinibacter turnerae, Teredinibacter turnerae ATCC 39867, Teredinibacter turnerae T7901]; beta-1,4-xylohexaose + H2O -> ? [Teredinibacter turnerae]; beta-1,4-xylopentaose + H2O -> ? [Teredinibacter turnerae]; beta-1,4-xylotetraose + H2O -> ? [Teredinibacter turnerae]; birchwood xylan + H2O -> ? [Teredinibacter turnerae]; mixed-linkage (beta-1,3,beta-1,4) xylan + H2O -> ? (maximal activity against mixed-linkage polymeric xylans) [Teredinibacter turnerae]; the enzyme TtGH8 is a xylan-active endoxylanase with six catalytically relevant subsites and notably a maximal activity towards mixed-linkage (beta-1,3/beta-1,4) marine xylan, TtGH8 catalyses the hydrolysis of beta-1,4-xylohexaose and displays maximal activity against mixed-linked marine polymeric xylans [Teredinibacter turnerae, Teredinibacter turnerae ATCC 39867, Teredinibacter turnerae T7901]; wheat arabinoxylan + H2O -> ? [Teredinibacter turnerae, Teredinibacter turnerae ATCC 39867, Teredinibacter turnerae T7901]
kcat/KM: 0.3 mM-1 s-1 for marine beta-1,3-beta-1,4-xylan (pH 6.0, 37°C, recombinant enzyme mutant D281N) [Teredinibacter turnerae]; 10.17 mM-1 s-1 for beta-1,4-xylotetraose (pH 6.0, 37°C, recombinant wild-type enzyme) [Teredinibacter turnerae]; 10.2 mM-1 s-1 for beta-1,4-xylotetraose (37°C, pH 6.0) [Teredinibacter turnerae]; 105 mM-1 s-1 for arabinoxylan (pH 6.0, 37°C, recombinant wild-type enzyme) [Teredinibacter turnerae]; 105 mM-1 s-1 for wheat arabinoxylan (37°C, pH 6.0) [Teredinibacter turnerae]; 233 mM-1 s-1 for beta-1,4-xylopentaose (37°C, pH 6.0) [Teredinibacter turnerae]; 233.33 mM-1 s-1 for beta-1,4-xylopentaose (pH 6.0, 37°C, recombinant wild-type enzyme) [Teredinibacter turnerae]; 300 mM-1 s-1 for birchwood xylan (pH 6.0, 37°C, recombinant wild-type enzyme) [Teredinibacter turnerae]; 300 mM-1 s-1 for birchwood xylan (37°C, pH 6.0) [Teredinibacter turnerae]; 1250 mM-1 s-1 for beta-1,4-xylohexaose (37°C, pH 6.0) [Teredinibacter turnerae]; 1259.26 mM-1 s-1 for beta-1,4-xylohexaose (pH 6.0, 37°C, recombinant wild-type enzyme) [Teredinibacter turnerae]; 2666.67 mM-1 s-1 for marine beta-1,3-beta-1,4-xylan (pH 6.0, 37°C, recombinant wild-type enzyme) [Teredinibacter turnerae]; 2666.7 mM-1 s-1 for mixed-linkage (beta-1,3,beta-1,4) xylan (37°C, pH 6.0) [Teredinibacter turnerae]
Function: evolution (the enzyme belongs to the glycoside hydrolase family 8, GH8) [Teredinibacter turnerae]; the enzyme has six catalytically relevant subsites, structural analysis of substrate-binding sites and the distortions of xylose within the catalytic centre, overview. Enzymatic glycoside hydrolysis involves the distortion of the reactive, -1 subsite, sugar into a variety of skew-boat and boat conformations, reflecting the requirements of inline attack and the stereoelectronic requirements of an oxocarbenium-ion-like transition state [Teredinibacter turnerae]; physiological function (primary role in the degradation of marine polysaccharides) [Teredinibacter turnerae]; physiological function (the enzyme plays a primary role in the degradation of marine polysaccharides, potential of Teredinibacter turnerae for effective and diverse biomass degradation) [Teredinibacter turnerae]
Variants: D281N (site-directed mutagenesis, the mutant shows highly reduced activity compared to the wild-type enzyme. The TtGH8 D281N-beta-1,4-xylohexaose complex structure reveals that, the -1 subsite sugar is in a completely ring-flipped, southern hemisphere 1C4 chair conformation. Although this allows access to a hexasaccharide complex structure, the ring-flipped -1 sugar is unlikely to be representative of a catalytically relevant conformation since its position neither allows protonation of the leaving group by Glu73 nor is there a potential reactive water. In the 1C4 chair conformation the now axial (and down) O2 occupies the position that should instead be occupied by the nucleophilic water) [Teredinibacter turnerae]; the catalytic domain is identified and truncated to remove the original signal peptide and linker region and to include an N-terminal hexahistidine tag and 3C protease cleavage site [Teredinibacter turnerae]
Subunits: enzyme three-dimensional structure analysis [Teredinibacter turnerae]
pH optimum: 6 (assay at) [Teredinibacter turnerae]
Temperature optimum: 37 °C (assay at) [Teredinibacter turnerae]
Thermal stability: 55.2 °C (melting temperature of apoenzyme) [Teredinibacter turnerae]; 57.3 °C (apoenzyme with xylan) [Teredinibacter turnerae]; 60.1 °C (apoenzyme with xylohexaose) [Teredinibacter turnerae]; 90 °C (purified recombinant enzyme, 20 min, inactivation) [Teredinibacter turnerae]
Crystal structure: purified wild-type enzyme TtGH8 uncomplexed and complexed with xylobiose and xylotriose, and mutant D281N complexed with xylohexaose, enzyme TtGH8 is mixed with well solution containing 0.1 M sodium acetate pH 4.6-5.2, 0.2 M NaCl, 14-24% PEG 6000, method optimization screening, X-ray diffraction structure determination and analysis at 1.4-1.8 A resolution, molecular replacement using Bacillus halodurans C-125 structure (PDB ID 1wu4) as the search model [Teredinibacter turnerae]; the three-dimensional structure of the enzyme is solved in uncomplexed and xylobiose-, xylotriose- and xylohexaose-bound forms at approximately 1.5 A resolution [Teredinibacter turnerae]
Cloning: expression in Escherichia coli BL21 with a 3C protease-removable N-terminal hexahistidine tag [Teredinibacter turnerae]; gene TERTU_4506, recombinant expression of codon-optimized N-terminally His6-tagged enzyme in Escherichia coli strain BL21(DE3) [Teredinibacter turnerae]
Purification: recombinant N-terminally His6-tagged enzyme from Escherichia coli strain BL21(DE3) by nickel affinity chromatography, tag cleavage by 3C protease, another step of nickel affinity chromatography, and gel filtration [Teredinibacter turnerae]
Names used: endoxylanase [Teredinibacter turnerae]; glycoside hydrolase family 8 domain protein (UniProt) [Teredinibacter turnerae]; TERTU_4506 [Teredinibacter turnerae]; TtGH8 [Teredinibacter turnerae]

Echeverria, V.; Eyzaguirre, J. Penicillium purpurogenum produces a set of endoxylanases identification, heterologous expression, and characterization of a fourth xylanase, XynD, a novel enzyme belonging to glycoside hydrolase family 10 (2019), Appl. Biochem. Biotechnol., 187, 298-309 .
Organisms: Talaromyces purpureogenus, Talaromyces purpureogenus MYA-38
Protein: A0A2H4RAC5 (i.e. Penicillium purpurogenum) [Talaromyces purpureogenus, Talaromyces purpureogenus MYA-38]
Substrates and products: beechwood xylan + H2O -> xylobiose + ? (best substrate) [Talaromyces purpureogenus, Talaromyces purpureogenus MYA-38]; birchwood xylan + H2O -> xylobiose + ? [Talaromyces purpureogenus]; the enzyme acts as an endoxylanase. The enzyme is also active on xylooligosaccharides, main product is xylobiose and very little xylose is produced. No transglycosylation occurs [Talaromyces purpureogenus, Talaromyces purpureogenus MYA-38]; oat spelt xylan + H2O -> xylobiose + ? [Talaromyces purpureogenus]; wheat arabinoxylan + H2O -> xylobiose (best substrate) [Talaromyces purpureogenus]; xylobiose + H2O -> 2 D-xylose (low activity) [Talaromyces purpureogenus, Talaromyces purpureogenus MYA-38]; xylopentaose + H2O -> xylobiose + xylose [Talaromyces purpureogenus]; xylotetraose + H2O -> 2 xylobiose [Talaromyces purpureogenus, Talaromyces purpureogenus MYA-38]; xylotriose + H2O -> xylobiose + xylose [Talaromyces purpureogenus, Talaromyces purpureogenus MYA-38]
Specific activity: 47.6 µmol/min/mg (recombinant enzyme from concentrated cell culture supernatant, pH 7.0, 60°C) [Talaromyces purpureogenus]
Function: evolution (enzyme XynD belongs to the glycoside hydrolase family 10, GH10) [Talaromyces purpureogenus]
Post-translational modification: glycoprotein (the recombinant enzyme may be glycosylated) [Talaromyces purpureogenus]
Subunits: x * 40997, sequence calculation, x * 60000, recombinant enzyme, SDS-PAGE [Talaromyces purpureogenus]; the enzyme XynD consists of 387 amino acid residues with an N-terminal catalytic module, a linker rich in Ser and Thr residues, and a C-terminal family 1 carbohydrate-binding module [Talaromyces purpureogenus]
pH optimum: 6.5-8.5 (recombinant enzyme) [Talaromyces purpureogenus]
pH range: 7-9 (recombinant enzyme, over 70% of maximal activity within this range) [Talaromyces purpureogenus]
Temperature optimum: 60 °C (recombinant enzyme) [Talaromyces purpureogenus]
Temperature range: 40-90 °C (recombinant enzyme, over 80% of maximal activity within this range) [Talaromyces purpureogenus]
pI: 5.64 (sequence calculation) [Talaromyces purpureogenus]
pH stability: 6-8 (purified recombinant enzyme, 37°C, 24 h, 80% activity remaining) [Talaromyces purpureogenus]
Thermal stability: 40 °C (purified recombinant enzyme, pH 6.5, 24 h, completely stable) [Talaromyces purpureogenus]; 60 °C (purified recombinant enzyme, pH 6.5, 60 min, stable) [Talaromyces purpureogenus]
Cloning: gene xynD, DNA and amino acid sequence determination and analysis, sequence comparisons and phylogenetic analysis, recombinant expression in Pichia pastoris strain GS115, the enzyme is secreted [Talaromyces purpureogenus]
Purification: recombinant extracellular enzyme from Pichia pastoris strain GS115 by ultrafiltration, anion exchange chromatography, and again ultrafiltration [Talaromyces purpureogenus]
Names used: beta-xylanase (UniProt) [Talaromyces purpureogenus]; endoxylanase [Talaromyces purpureogenus]; XynD [Talaromyces purpureogenus]

Huang, Y.; Zheng, X.; Pilgaard, B.; Holck, J.; Muschiol, J.; Li, S.; Lange, L. Identification and characterization of GH11 xylanase and GH43 xylosidase from the chytridiomycetous fungus, Rhizophlyctis rosea (2019), Appl. Microbiol. Biotechnol., 103, 777-791 .
Organisms: Rhizophlyctis rosea, Rhizophlyctis rosea NBRC 105426
Protein: A0A2U8LMQ3 [Rhizophlyctis rosea, Rhizophlyctis rosea NBRC 105426]
Substrates and products: 4-nitrophenyl beta-D-xylopyranoside -> 4-nitrophenol + beta-D-xylopyranose [Rhizophlyctis rosea, Rhizophlyctis rosea NBRC 105426]; azurin-cross-linked arabinoxylan + H2O -> ? [Rhizophlyctis rosea, Rhizophlyctis rosea NBRC 105426]; azurin-cross-linked xylan + H2O -> ? [Rhizophlyctis rosea, Rhizophlyctis rosea NBRC 105426]; beechwood xylan + H2O -> ? [Rhizophlyctis rosea, Rhizophlyctis rosea NBRC 105426]
KM: for beechwood xylan (Km: 18.83 mg/ml, pH 7, 50°C, large enzyme form RrXyn11A L) [Rhizophlyctis rosea]; for beechwood xylan (Km: 21.63 mg/ml, pH 7, 40°C, small enzyme form RrXyn11A S) [Rhizophlyctis rosea]
kcat: 54.8 s-1 for beechwood xylan (pH 7, 50°C, large enzyme form RrXyn11A L) [Rhizophlyctis rosea]; 106.25 s-1 for beechwood xylan (pH 7, 40°C, small enzyme form RrXyn11A S) [Rhizophlyctis rosea]
Post-translational modification: the enzyme is not glycosylated [Rhizophlyctis rosea]
Molecular weight: 31000 Da (calculated from sequence) [Rhizophlyctis rosea]
pH optimum: 7 [Rhizophlyctis rosea]
Temperature optimum: 40 °C (small enzyme form RrXyn11A S) [Rhizophlyctis rosea]; 50 °C (large enzyme form RrXyn11A L) [Rhizophlyctis rosea]
pH stability: 4-8 (stable) [Rhizophlyctis rosea]
Thermal stability: 70 °C (1 h, 56% residual activity (small enzyme form RrXyn11A S), 1 h, 65% residual activity (larger enzyme form RrXyn11A L)) [Rhizophlyctis rosea]
Cloning: heterologously expressed in Pichia pastoris [Rhizophlyctis rosea]
Names used: GH11 xylanase [Rhizophlyctis rosea]; RrXyn11A [Rhizophlyctis rosea]

Rahmani, N.; Kahar, P.; Lisdiyanti, P.; Lee, J.; Yopi, J.; Prasetya, B.; Ogino, C.; Kondo, A. GH-10 and GH-11 endo-1,4-beta-xylanase enzymes from Kitasatospora sp. produce xylose and xylooligosaccharides from sugarcane bagasse with no xylose inhibition (2019), Biores. Technol., 272, 315-325 .
Organisms: Kitasatospora sp., Kitasatospora sp. BTCC B-807
Protein: A0A3T0YV60, A0A3T0YV67 [Kitasatospora sp., Kitasatospora sp. BTCC B-807]
Natural substrates and products: hydrolysis of xylan, extracted of bagasse, by XYN11Ks_480 produces xylooligosaccharides without xylose formation. Xylose sugar oligomers contain 2-7 xylose units (X2-X7) linked by beta-1,4-xylosidic bridges [Kitasatospora sp., Kitasatospora sp. BTCC B-807]; XYN10Ks_480 shows high hydrolytic activity with xylan extracted of bagasse, three types of xylan-based substrates are used to produce xylose and xylooligosaccharides. Xylose sugar oligomers contain 2-7 xylose units (X2-X7) linked by beta-(1,4)-xylosidic bridges [Kitasatospora sp., Kitasatospora sp. BTCC B-807]
Substrates and products: beechwood xylan + H2O -> ? (best substrate) [Kitasatospora sp.]; birchwood xylan + H2O -> ? (50% activity compared to beechwood xylan) [Kitasatospora sp.]; hydrolysis of xylan, extracted of bagasse, by XYN11Ks_480 produces xylooligosaccharides without xylose formation. Xylose sugar oligomers contain 2-7 xylose units (X2-X7) linked by beta-1,4-xylosidic bridges. No activityy with carboxymethylcellulose, soluble starch, and Avicel. Substrate specificity, overview [Kitasatospora sp., Kitasatospora sp. BTCC B-807]; XYN10Ks_480 shows high hydrolytic activity with xylan extracted of bagasse, three types of xylan-based substrates are used to produce xylose and xylooligosaccharides. Xylose sugar oligomers contain 2-7 xylose units (X2-X7) linked by beta-(1,4)-xylosidic bridges. No activityy with carboxymethylcellulose, soluble starch, and Avicel. Substrate specificity, overview [Kitasatospora sp., Kitasatospora sp. BTCC B-807]; oat spelt xylan + H2O -> ? (50% activity compared to beechwood xylan) [Kitasatospora sp.]; xylobiose + H2O -> 2 D-xylose [Kitasatospora sp., Kitasatospora sp. BTCC B-807]; xylohexaose + H2O -> xylose + ? [Kitasatospora sp., Kitasatospora sp. BTCC B-807]; xylopentaose + H2O -> xylose + ? [Kitasatospora sp., Kitasatospora sp. BTCC B-807]; xylotetraose + 3 H2O -> 4 xylose [Kitasatospora sp.]; xylotriose + 2 H2O -> 3 xylose [Kitasatospora sp.]
Inhibitors (-): no inhibition by xylose; no inhibition by xylose [Kitasatospora sp.]
Function: evolution (the enzyme belongs to the CBM2 superfamily, glycoside hydrolase family 10, GH10) [Kitasatospora sp.]; evolution (the enzyme belongs to the CBM2 superfamily, glycoside hydrolase family 11, GH11) [Kitasatospora sp.]; XYN10Ks_480 is an endo-1,4-beta-xylanase with a ricin-type beta-trefoil type of domain, tertiary structural homology modeling and the three-dimensional structure of the xylanase, overview [Kitasatospora sp.]; XYN11Ks_480 is an endo-1,4-beta-xylanase with an N-terminal catalytic glycosyl hydrolase family 11 (GH-11) domain and and a C-terminal CBM 2 domain, tertiary structural homology modeling and the three-dimensional structure of the xylanase, overview. The XYN11Ks_480 endo-1,4-beta-xylanase has a compact globular structure with a single alpha-helix and two extended pleated beta-sheets that formed a jelly-roll fold. The main feature is the presence of a long cleft that spanned the entire molecule. This cleft contains a site of activity that included two glutamate residues that directly participate in xylan hydrolysis wherein one acts as an acid/base (psoition 165) catalyst and the other acts as a nucleophile (position 273) [Kitasatospora sp.]; physiological function (high levels of expression and catalytic activity for XYN10Ks_480 during hydrolysis of xylan extracted of bagasse, three types of xylan-based substrates are used to produce xylose and xylooligosaccharides) [Kitasatospora sp.]
Source tissue: cultured on sugarcane bagasse [Kitasatospora sp.]
Subunits: tertiary structural homology modeling and the three-dimensional structure of the xylanase, overview [Kitasatospora sp.]; the enzyme possesses an N-terminal catalytic glycosyl hydrolase family 11 (GH-11) domain and and a C-terminal CBM 2 domain, tertiary structural homology modeling and the three-dimensional structure of the xylanase, overview. The XYN11Ks_480 endo-1,4-beta-xylanase has a compact globular structure with a single alpha-helix and two extended pleated beta-sheets that formed a jelly-roll fold. The main feature is the presence of a long cleft that spanned the entire molecule. This cleft contains a site of activity that included two glutamate residues that directly participate in xylan hydrolysis wherein one acts as an acid/base (position 165) catalyst and the other acts as a nucleophile (position 273) [Kitasatospora sp.]
pH optimum: 5 [Kitasatospora sp.]
pH range: 3.5-7 (50% of maximal activity within this range, acetate and citrate buffer, profile overview) [Kitasatospora sp.]; 4.5-6.5 (50% of maximal activity within this range, acetate and phosphate buffer, profile overview) [Kitasatospora sp.]
Temperature optimum: 50 °C [Kitasatospora sp.]; 55 °C [Kitasatospora sp.]
Temperature range: 30-55 °C (50% of maximal activity within this range, profile overview) [Kitasatospora sp.]; 30-65 °C (50% of maximal activity within this range, profile overview) [Kitasatospora sp.]
Thermal stability: 45-55 °C (purified recombinant enzyme, pH 5.0, stable for 120 min) [Kitasatospora sp.]
Cloning: gene Xyl10_1479, DNA and amino acid sequence determination and analysis, sequence comparisons and phylogenetic analysis, recombinant expression in Streptomyces lividans strain 1326, the enzyme is secreted [Kitasatospora sp.]; gene Xyl11_1020, DNA and amino acid sequence determination and analysis, sequence comparisons and phylogenetic analysis, recombinant expression in Streptomyces lividans strain 1326, the enzyme is secreted [Kitasatospora sp.]
Names used: GH-10 endo-1,4-beta-xylanase [Kitasatospora sp.]; GH-11 endo-1,4-beta-xylanase [Kitasatospora sp.]; XYN10Ks_480 [Kitasatospora sp.]; XYN11Ks_480 [Kitasatospora sp.]

Xian, L.; Li, Z.; Tang, A.X.; Qin, Y.M.; Li, Q.Y.; Liu, H.B.; Liu, Y.Y. A novel neutral and thermophilic endoxylanase from Streptomyces ipomoeae efficiently produced xylobiose from agricultural and forestry residues (2019), Biores. Technol., 285, 121293 .
Organisms: Streptomyces ipomoeae
Substrates and products: beech wood xylan + H2O -> xylobiose + ? (hydrolysis of beechwood xylan in endo-action mode releasing xylobiose as its main end product); the xylobiose yield from 10 g corncob and moso bamboo reached 1.123 g and 0.229 g, respectively, at pH 6.5 and 70 °C. High ratios of xylobiose in the xylose-based product of about 85% are obtained from corncob, moso bamboo sawdust, cassava stem and Chinese fir sawdust
KM: for beech wood xylan (Km-value: 1.14 g/l, pH 6.5, 75°C)
Specific activity: 197.75 µmol/min/mg (substrate: beech wood xylan, pH 6.5, 75°C); 601.32 µmol/min/mg (substrate: wheat arabinoxylan, pH 6.5, 75°C)
Subunits: x * 44000, SDS-PAGE
Molecular weight: 44000 Da (SDS-PAGE)
pH optimum: 6.5
pH range: 5-9 (pH 5.0: about 50% of maximal activity, pH 9.0: about 55% of maximal activity)
Temperature optimum: 75-80 °C
Temperature range: 65-85 °C (65°C: about 45% of maximal activity, 85°C: about 50% of maximal activity)
pH stability: 4-11 (stable)
Thermal stability: 65 °C (1 h, no loss of activity); 70 °C (1 h, 15% loss of activity); 75 °C (t1/2: 30 min)
Cloning: expression in Escherichia coli
Application: food industry (the ability of the enzym to produce xylobiose from agricultural and forestry residues proves that it is an excellent candidate enzyme in prebiotic and alternative sweetener industries)
Names used: SipoEnXyn10A

Daas, M.J.A.; Nijsse, B.; van de Weijer, A.H.P.; Groenendaal, B.W.A.J.; Janssen, F.; van der Oost, J.; van Kranenburg, R. Engineering Geobacillus thermodenitrificans to introduce cellulolytic activity; expression of native and heterologous cellulase genes (2018), BMC Biotechnol., 18, 42 .
Organisms: Geobacillus thermodenitrificans, Geobacillus thermodenitrificans T12
Protein: G5CKS2 [Geobacillus thermodenitrificans, Geobacillus thermodenitrificans T12]
Cloning: construction of endoglucanase GE40 (EC 3.2.1.4) from Geobacillus thermodenitrificans with a signal peptide sequence derived from the endoxylase encoding gene GtxynA1 from Geobacillus thermodenitrificans strain T12, overview. Recombinant expression of the enzyme in Escherichia coli strain BL21(DE3) (under control of the lac operator) and in Geobacillus thermodenitrificans strain T12 [Geobacillus thermodenitrificans]
Names used: beta-xylanase [Geobacillus thermodenitrificans]

Kitamoto, M.; Tokuda, G.; Watanabe, H.; Arioka, M. Characterization of CBM36-containing GH11 endoxylanase NtSymX11 from the hindgut metagenome of higher termite Nasutitermes takasagoensis displaying prominent catalytic activity (2019), Carbohydr. Res., 474, 1-7 .
Organisms: uncultured bacterium
Protein: A0A3G9FT71 (from the hindgut metagenome of Nasutitermes takasagoensis)
Substrates and products: xylan + H2O -> xylooligosaccharides; xylohexaose + H2O -> xylose + xylobiose + xylotriose
Metals and ions: Ca2+ (the two tandem carbohydrate-binding modules (CBM36) play a role in the Ca2+-dependent increase of catalytic efficiency)
Subunits: multimodular enzyme consisting of a catalytic domain and two tandem carbohydrate-binding modules (CBM36)
pH optimum: 6
pH range: 5.5-7 (pH 5.5: about 40% of maximal activity, pH 7.0: about 70% of maximal activity)
Temperature optimum: 40 °C
Temperature range: 30-50 °C (30°C: about 60% of maximal activity, 50°C: about 50% of maximal activity)
Stability: by comparing the properties of full-length and truncated variants of NtSymX11, it is shown that the tandem carbohydrate-binding modules (CBM36) decrease the enzyme stability at acidic pH and high temperature
Cloning: expression in Escherichia coli
Purification: full-length enzyme and its variants
Names used: endoxylanase NtSymX11

Zhuo, R.; Yu, H.; Qin, X.; Ni, H.; Jiang, Z.; Ma, F.; Zhang, X. Heterologous expression and characterization of a xylanase and xylosidase from white rot fungi and their application in synergistic hydrolysis of lignocellulose (2018), Chemosphere, 212, 24-33 .
Organisms: Pleurotus ostreatus, Pleurotus ostreatus HAUCC 162
Protein: A0A2U9Q8K4 [Pleurotus ostreatus, Pleurotus ostreatus HAUCC 162]
Substrates and products: oat spelts xylan + H2O -> D-xylose + ? [Pleurotus ostreatus, Pleurotus ostreatus HAUCC 162]
Activators (+): Ca2+ (10 mM, activity increases by 26.4%) [Pleurotus ostreatus]; Cr3+ (10 mM, activity increases by 28.2%) [Pleurotus ostreatus]; Triton X-100 (1%, activity increases by 29.43%. 4%, activity increases by 32.21%) [Pleurotus ostreatus]; Tween 20 (1%, activity increases by 40.21%. 4%, activity increases by 66.36%) [Pleurotus ostreatus]; Zn2+ (10 mM, activity increases by 4.0%) [Pleurotus ostreatus]
Inhibitors (-): Cd2+ (10 mM, 37% loss of activity) [Pleurotus ostreatus]; Cu2+ (10 mM, 97% loss of activity) [Pleurotus ostreatus]; Fe3+ (10 mM, 37% loss of activity) [Pleurotus ostreatus]; K+ (10 mM, 33% loss of activity) [Pleurotus ostreatus]; Li+ (10 mM, 39% loss of activity) [Pleurotus ostreatus]; Mg2+ (10 mM, 13% loss of activity) [Pleurotus ostreatus]; Ni2+ (10 mM, 44 % loss of activity) [Pleurotus ostreatus]; PEG 200 (4%, 46% inhibition) [Pleurotus ostreatus]; SDS (2%, 60% loss of activity) [Pleurotus ostreatus]; Tween 80 (1%, 33.29% loss of activity) [Pleurotus ostreatus]
Function: physiological function (endo-xylanase and beta-xylosidase are the major enzymes for hemicellulose hydrolysis, which play a significant role in biomass conversion) [Pleurotus ostreatus]
Variants: biofuel production (potential application in the field of biomass pretreatment and biofuel production) [Pleurotus ostreatus]
Subunits: x * 43000, SDS-PAGE [Pleurotus ostreatus]; x * 42200, calculated from sequence [Pleurotus ostreatus]
Molecular weight: 42200 Da (calculated from sequence) [Pleurotus ostreatus]; 43000 Da (SDS-PAGE) [Pleurotus ostreatus]
pH optimum: 5 [Pleurotus ostreatus]
Temperature optimum: 55 °C [Pleurotus ostreatus]
Temperature range: 30-70 °C (30°C: about 50% of maximal activity, 70°C: about 35% of maximal activity) [Pleurotus ostreatus]
Cloning: expression in Escherichia coli BL21 (DE3) [Pleurotus ostreatus]
Names used: endo-1,4-xylanase [Pleurotus ostreatus]; Xyn162 [Pleurotus ostreatus]

de Camargo, B.R.; Claassens, N.J.; Quirino, B.F.; Noronha, E.F.; Kengen, S.W.M. Heterologous expression and characterization of a putative glycoside hydrolase family 43 arabinofuranosidase from Clostridium thermocellum B8 (2018), Enzyme Microb. Technol., 109, 74-83 .
Organisms: Acetivibrio thermocellus, Acetivibrio thermocellus B8
Natural substrates and products: wheat arabinoxylan + H2O -> xylose + ? [Acetivibrio thermocellus, Acetivibrio thermocellus B8]
Substrates and products: 4-nitrophenyl alpha-L-arabinofuranoside + H2O -> 4-nitrophenol + alpha-L-arabinofuranose [Acetivibrio thermocellus, Acetivibrio thermocellus B8]; 4-nitrophenyl beta-D-xylopyranoside + H2O -> 4-nitrophenol + beta-D-xylopyranose (highest activity) [Acetivibrio thermocellus, Acetivibrio thermocellus B8]; the enzyme does not present activity against arabinan, oat spelt xylan, 4-nitrophenyl beta-D-glucopyranoside, 4-nitrophenyl beta-D-galactopyranoside, 4-nitrophenyl beta-D-mannopyranoside, 4-nitrophenyl beta-L-arabinopyranoside, and 4-nitrophenyl alpha L-arabinopyranoside [Acetivibrio thermocellus, Acetivibrio thermocellus B8]
Metals and ions: Ca2+ (more than 70% increase of activity at 20 mM) [Acetivibrio thermocellus]; Fe3+ (more than 20% increase of activity at 20 mM) [Acetivibrio thermocellus]; Zn2+ and Mn2+ show almost no effect on enzyme activity [Acetivibrio thermocellus]
Inhibitors (-): K+ (about 80% residual activity at 20 mM) [Acetivibrio thermocellus]; Mg2+ (about 77% residual activity at 20 mM) [Acetivibrio thermocellus]; Na+ (about 70% residual activity at 20 mM) [Acetivibrio thermocellus]; Ni2+ (about 60% residual activity at 20 mM) [Acetivibrio thermocellus]
KM: 2-3 mM for 4-nitrophenyl alpha-L-arabinofuranoside (at pH 5.0 and 50°C) [Acetivibrio thermocellus]
kcat: 104 s-1 for 4-nitrophenyl alpha-L-arabinofuranoside (at pH 5.0 and 50°C) [Acetivibrio thermocellus]
kcat/KM: 4.5 mM-1 s-1 for 4-nitrophenyl alpha-L-arabinofuranoside (at pH 5.0 and 50°C) [Acetivibrio thermocellus]
pH optimum: 5-6 [Acetivibrio thermocellus]
Temperature optimum: 50 °C [Acetivibrio thermocellus]
Temperature range: 37-60 °C (more than 50% activity between 37 and 60°C) [Acetivibrio thermocellus]
Thermal stability: 50-60 °C (the enzyme activity remains stable after 16 h at 50°C. At 60°C, the enzyme shows less than 40% activity after 3 h) [Acetivibrio thermocellus]
Cloning: expressed in Escherichia coli BL21(DE3) cells [Acetivibrio thermocellus]
Purification: HisTrap column chromatography and Mono-Q column chromatography [Acetivibrio thermocellus]
Names used: AxB8 [Acetivibrio thermocellus]